# Cytotoxic Cerebral Edema
Organism: Homo sapiens
Source: DisGeNet, disease

Members (7):
- MMP9, MYL9, MYLK, NOS2, PLAU, S100B, TNF